MNXR144494: reaction in the MetaNetX namespace

Reaction: 2 sulfur + O2 + H2O = hydrogen sulfide + sulfite
Not balanced or not checked.
Compounds:
- sulfur (MNXM1107418; chebi:26833), S, charge 0, SMILES S
- O2 (MNXM735438; chebi:15379), O2, charge 0, SMILES O=O
- H2O (WATER; mnx:WATER), H2O, charge 0, SMILES [H]O[H]
- hydrogen sulfide (MNXM1366460; chebi:29919), HS, charge -1, SMILES [H][S-]
- sulfite (MNXM726339; chebi:17359), O3S, charge -2, SMILES O=S([O-])[O-]
EC numbers: 1.13.99.-

The same reaction in each source database:
- ModelSEED rxn00091: H2O + O2 + 2 S = Sulfite + H2S
